Pathway: tetrahydrofolate biosynthesis
Organism: Cryptococcus deneoformans (strain JEC21 / ATCC MYA-565) (Cryptococcus neoformans var. neoformans serotype D)

Class: Cofactor biosynthesis

Sub-pathway: 5,6,7,8-tetrahydrofolate from 7,8-dihydrofolate
Step 1 of 1: Dihydrofolate reductase, gene DFR1 (CNJ01940), UniProt Q07801, EC 1.5.1.3
  (6S)-5,6,7,8-tetrahydrofolate + NADP(+) = 7,8-dihydrofolate + NADPH + H(+) [RHEA:15009]
